EC 2.6.1.13: ornithine aminotransferase (BRENDA) (part 4 of 5)
Reaction: L-ornithine + a 2-oxo carboxylate = L-glutamate 5-semialdehyde + an L-amino acid

Localisation:
- OAT is a soluble, intracellular protein; Pisum sativum, Vigna aconitifolia, Geukensia demissa, Homo sapiens, Mus musculus, Rattus norvegicus, Plasmodium falciparum, Bos taurus, Oryctolagus cuniculus, Salmo trutta [Ginguay 2017]
- OAT is synthesized as a 49 kDa precursor in the cytosol and it is then imported into mitochondria where it reaches the functional conformation upon removal of an N-terminal mitochondrial targeting sequence (residues 1-25) producing a about 45 kDa mature protein; Homo sapiens [Montioli 2017]
- the human enzyme is synthesized on cytoplasmic free ribosomes as a 45 kDa precursor and is processed into a mature protein after mitochondrial entry; Homo sapiens [Montioli 2019]
- mitochondrial matrix; Homo sapiens [Seiler 2000]
- mitochondrion; Rattus norvegicus, Homo sapiens, Mus musculus, Xenopus sp., Arabidopsis thaliana, Cucurbita pepo, Oryza sativa, Nicotiana plumbaginifolia, Pisum sativum, Vigna aconitifolia, Triticum aestivum [Boernke 1981, Cooper 1985, Roschinger 2000, Seiler 2000, Levillain 2007, Wang 2007, Funck 2008, Ravi Kumar 2009, Stranska 2008, Anwar 2020, Montioli 2019, Liu 2019, Montioli 2017]
- mitochondrion (colocalization of enzyme and arginase II within mitochondria of proximal straight tubule); Rattus norvegicus [Levillain 2004]
- mitochondrion (the mitochondrial localization may control the reaction kinetics, OAT activity being apparently limited by the rate of ornithine entry into the mitochondrion); Pisum sativum, Vigna aconitifolia, Geukensia demissa, Homo sapiens, Mus musculus, Rattus norvegicus, Plasmodium falciparum, Bos taurus, Oryctolagus cuniculus, Salmo trutta [Ginguay 2017]
- polysome; Mus musculus, Rattus norvegicus [Burcham 1988]

Source tissue:
- analysis of expression profile of the wheat OAT genes in different tissues and developmental stages, overview. Expression at spike-developmental stages are strong at tipping, heading, and anthesis stages with the highest expression at the heading stage; Triticum aestivum [Anwar 2020]
- tissue expression profile, overview; Mus musculus, Rattus norvegicus, Bos taurus, Oryctolagus cuniculus [Ginguay 2017]
- tissue expression profile, overview. OAT can be found in almost all tissues, but its activity predominates in the liver, kidney, intestine, and retina; Homo sapiens [Ginguay 2017]
- A-549 cell; Homo sapiens [Liu 2019]
- anther (low expression level); Triticum aestivum [Anwar 2020]
- astrocyte; Mus musculus [Ginguay 2017]
- brain; Mus musculus, Rattus norvegicus [Daune 1988, Cooper 1985, Ravi Kumar 2009, Ginguay 2017]
- brain (enzyme localization in the tissues of the brain, overview); Homo sapiens [Ginguay 2017]
- Caco-2 cell; Homo sapiens [Dekaney 2008]
- carpel (very low expression level); Triticum aestivum [Anwar 2020]
- chorionic villus; Homo sapiens [Roschinger 2000]
- ciliary body; Bos taurus, Homo sapiens, Rattus norvegicus, Oryctolagus cuniculus [Shiono 1981, Ginguay 2017]
- commercial preparation; Homo sapiens [Juncosa 2013]
- cotyledon; Cucurbita pepo, Raphanus sativus [Lu 1975, Hervieu 1993]
- egg; Xenopus sp. [Wang 2007]
- embryo (expression is undetectable in the embryo, but increase of activity is observed in germinating embryos and seedlings); Pinus sylvestris [Canas 2008]
- erythroblast; Homo sapiens [Ginguay 2017]
- eye; Bos taurus, Mus musculus, Rattus norvegicus, Oryctolagus cuniculus, Salmo trutta [Shiono 1981, Ginguay 2017]
- eye (enzyme localization in the tissues of the eye, overview); Homo sapiens [Ginguay 2017]
- fetus; Mus musculus [Lim 1998]
- fetus (small intestine); Sus scrofa [Dekaney 2001]
- fibroblast; Homo sapiens [Roschinger 2000]
- fruit body (decrease in transcription during the first stages of fruitbody development); Agaricus bisporus [Wagemaker 2007]
- gastric adenocarcinoma cell (well and poorly differentiated); Homo sapiens [Matsuzawa 1982]
- glume (moderate expression level); Triticum aestivum [Anwar 2020]
- granule cell (cerebellar); Mus musculus [Ginguay 2017]
- gut; Rattus norvegicus [Matsuzawa 1982]
- heart; Rattus norvegicus [Cooper 1985, Ravi Kumar 2009]
- HeLa cell; Homo sapiens [Wang 2007]
- hepatoma cell; Homo sapiens [Zhu 2020]
- intestine; Homo sapiens, Mus musculus, Rattus norvegicus, Bos taurus, Oryctolagus cuniculus, Salmo trutta [Seiler 2000, Ginguay 2017]
- iris; Bos taurus, Homo sapiens, Rattus norvegicus, Oryctolagus cuniculus [Shiono 1981, Ginguay 2017]
- keratinocyte; Homo sapiens [Ginguay 2017]
- kidney; Rattus norvegicus, Mus musculus, Homo sapiens, Bos taurus, Oryctolagus cuniculus, Salmo trutta [Matsuzawa 1982, Kalita 1976, Cooper 1985, Levillain 2000, Seiler 2000, Levillain 2007, Ravi Kumar 2009, Ginguay 2017]
- kidney (before puberty, ornithine aminotransferase expression is similar between female and male kidneys whereas from puberty until adulthood ornithine aminotransferase expression increases in the female kidney, becoming 2.5fold higher than in the male kidney. This sex-differential expression of ornithine aminotransferase is associated with a sex-specific distribution of enzyme along the corticopapillary axis and within the nephron. Ornithine aminotransferase is three- to fourfold more expressed in the female than the male cortex. In males, enzyme is highly expressed in the medulla, mainly in the thick ascending limbs. Renal enzyme distribution in orchidectomized mice resembles that in the females. Ovariectomy does not influence enzyme expression. Ornithine aminotransferase is naturally downregulated in the presence of testosterone); Mus musculus [Levillain 2007]
- kidney (level of enzyme is fourfold higher in female, enzyme level increases from the superficial cortex toward the outer medulla); Rattus norvegicus [Levillain 2004]
- leaf; Raphanus sativus, Brassica juncea, Oryza sativa, Anacardium occidentale [Hervieu 1993, Madan 2000, Yang 1999, da Rocha 2012]
- leaf (moderate expression, relative expression of transcripts in leaves gradually upregulated until it peaks at heading stage and then decreases at grain filling stage); Triticum aestivum [Anwar 2020]
- liver; Rattus norvegicus, Bos taurus, Mus musculus, Homo sapiens, Oryctolagus cuniculus, Salmo trutta [Strecker 1965, Peraino 1969, Park 1985, Peraino 1972, Daune 1988, Matsuzawa 1974, Marcovic-Housley 1987, Boernke 1981, Matsuzawa 1982, Williams 1982, Ohura 1982, Burcham 1988, Cooper 1985, Lim 1998, Roschinger 2000, Seiler 2000, Ravi Kumar 2009, Stranska 2008, Ginguay 2017]
- lung; Rattus norvegicus, Homo sapiens [Ravi Kumar 2009, Liu 2019]
- lymphoblast; Homo sapiens [Ohura 1982]
- lymphocyte; Homo sapiens [Heinanen 1998]
- melanocyte; Homo sapiens [Ginguay 2017]
- muscle; Rattus norvegicus [Ravi Kumar 2009]
- NCI-H1299 cell; Homo sapiens [Liu 2019]
- NCI-H226 cell; Homo sapiens [Liu 2019]
- nephron; Mus musculus [Levillain 2000]
- non-small cell lung cancer cell (NSCLC cell. Upregulation of OAT in NSCLC tissues); Homo sapiens [Liu 2019]
- palea (very low expression level); Triticum aestivum [Anwar 2020]
- platelet (lysate from human blood); Homo sapiens [Ravikumar 2008]
- renal cortex; Rattus norvegicus [Levillain 2004]
- renal cortex (highest expression in female mice); Mus musculus [Levillain 2007]
- renal medulla (highest expression in male mice); Mus musculus [Levillain 2007]
- renal outer medulla; Rattus norvegicus [Levillain 2004]
- retina; Homo sapiens, Mus musculus, Rattus norvegicus, Bos taurus, Oryctolagus cuniculus, Salmo trutta [Seiler 2000, Ginguay 2017]
- root (very low expression level); Triticum aestivum [Anwar 2020]
- seed (moderate expression level); Triticum aestivum [Anwar 2020]
- seedling (expression is highly induced at early stages of germination and seedling development in all different organs. An increase of activity is observed in germinating embryos and seedlings); Pinus sylvestris [Canas 2008]
- skeletal muscle; Rattus norvegicus [Cooper 1985, Roschinger 2000]
- small intestine; Rattus norvegicus [Ravi Kumar 2009]
- spleen; Rattus norvegicus [Cooper 1985, Ravi Kumar 2009]
- stamen (high expression level); Triticum aestivum [Anwar 2020]
- stem (increase in transcript level in lignified stems of 90-d-old plants); Pinus sylvestris [Canas 2008]
- stem (moderate expression level); Triticum aestivum [Anwar 2020]
- white blood cell (lysate from human blood); Homo sapiens [Ravikumar 2008]
- Yoshida AH-130 cell; Rattus norvegicus [Matsuzawa 1982]

Post-translational modification:
- sequence contains a putative N-terminal signal peptide for mitochondrial targeting; Pinus sylvestris [Canas 2008]
- sequence contains no mitochondrial targeting motif; Agaricus bisporus [Wagemaker 2007]
- proteolytic modification (the human enzyme is synthesized on cytoplasmic free ribosomes as a 45 kDa precursor and is processed into a mature protein after mitochondrial entry); Homo sapiens [Montioli 2019]

Variants:
- Corynebacterium glutamicum strain 1006 is engineered to overproduce L-ornithine as a major product by inactivating regulatory repressor argR gene and overexpressing argJ gene. A genome sequence analysis indicates that the argF gene encoding ornithine carbamoyltransferase in strain 1006 is mutated, resulting in the accumulation of a certain amount of L-ornithine (20.5 g/l). The OAT activity of Corynebacterium glutamicum mutant strain 1006DELTAargR-argJ is significantly greater than that of wild-type strain 1006, showing a very high conversion ratio of sugar to acid (0.396 g/g); Corynebacterium glutamicum [Hao 2016]
- enzyme deletion mutants accumulate urea cycle intermediates when fed with arginine or ornithine and are not able to utilize nitrogen provided as arginine or ornithine. Utilisation of urea and stress induced proline accumulation are not affected in T-DNA insertion mutants with a complete loss of ornithine aminotransferase expression; Arabidopsis thaliana [Funck 2008]
- functional complementation of a Saccharomyces cerevisiae mutant unable to utilize ornithine as a sole nitrogen source; Agaricus bisporus [Wagemaker 2007]
- generation of an N-terminally truncated TgOAT variant lacking the first 16 residues; Toxoplasma gondii [Astegno 2017]
- overexpression of OAT promoting the growth and metastasis of A549 cells. OAT knockdown in H-1299 cells transfected with OAT siRNA results in a lower expression level of OAT mRNA and protein than in the control group. Knockdown of OAT suppresses cell proliferation, decreases the number of colonies, invades cells, and migrates cells; Homo sapiens [Liu 2019]
- transgenic mice that specifically overexpress human ornithine aminotransferase in the liver, kidneys and intestine exhibit higher enzyme activity in the liver than wild-type, but there are no differences in kinetic parameters between wild-type and transgenic animal. Ornithine aminotransferase overexpression decreases plasma and liver ornithine concentrations but does not affect glutamine or arginine homeostasis. There is an inverse relationship between ornithine levels and enzyme activity; Mus musculus, Homo sapiens [Ventura 2009]
- C154S (mutant shows drastically reduced activity. Activity can be activated by Trx but not to the same extent as wild-type); Plasmodium falciparum [Jortzik 2010]
- C154S/C163S (double mutant shows the same phenotype as mutant C154S); Plasmodium falciparum [Jortzik 2010]
- C163S (mutant degrades ornithine with the same specific activity as the wild-type, and the Trx-mediated activation occurres at higher Trx concentrations when compared to OAT wild-type); Plasmodium falciparum [Jortzik 2010]
- C316S (transamination of ornithine and 2-oxoglutarate with an activity is reduced to 25-35% of the wild-type. Mutants can be activated by Trx and reaches a specific activity comparable to PfOAT wild-type with Trx); Plasmodium falciparum [Jortzik 2010]
- C350S (transamination of ornithine and 2-oxoglutarate with an activity is reduced to 25-35% of the wild-type. Mutants can be activated by Trx and reaches a specific activity comparable to PfOAT wild-type with Trx); Plasmodium falciparum [Jortzik 2010]
- C390S (transamination of ornithine and 2-oxoglutarate with an activity is reduced to 25-35% of the wild-type. Mutants can be activated by Trx and reaches a specific activity comparable to PfOAT wild-type with Trx); Plasmodium falciparum [Jortzik 2010]
- E235A (mutant retains its regiospecificity for the gamma-amino group of ornithine, but the glutamate reaction is enhanced 650fold, whereas only a 5fold enhancement of the ketoglutarate reaction rate results); Homo sapiens [Markova 2005]
- E235S (mutation leads to a lowering of the apparent rate and an increase of the dissociation constant); Homo sapiens [Markova 2005]
- G237D (patient with gyrate atrophy of the choroid and retina, mutation of both alleles, no enzymic activity in white blood cells. Son of patient is heterozygous for the mutation and has 45% of normal values for enzyme activity); Homo sapiens [Ohkubo 2005]
- L402P (mutation based on mutant identified in humans, abrogates both OAT enzymatic activity and ability to modulate the developmental phenotype); Xenopus laevis [Peng 2015]
- R180T (mutation based on mutant identified in humans, abrogates both OAT enzymatic activity and ability to modulate the developmental phenotype); Xenopus laevis [Peng 2015]
- R180T (naturally occuring, gyrate atrophy-causing mutation of ornithine delta-aminotransferase (OAT), the R180T mutation involves an active site residue located at the dimer interface, which in the crystal structure of OAT complexed with 5-fluoromethylornithine engages a salt bridge with the alpha-carboxylate of the substrate analogue. the R180T mutant exhibits a remarkable loss of catalytic activity and is endowed with the ability to catalyse not only the delta-transamination but also, albeit to a lesser extent, the alpha-transamination of L-ornithine. The slight structural changes caused by the R180T mutation, preventing a proper collocation of L-ornithine at the active site of OAT, are responsible for the notable reduction of the catalytic efficiency. Enzyme mutant structure modelling, overview); Homo sapiens [Montioli 2019]
- R217A (site-directed mutagenesis, the artificial dimeric mutant variant exhibits spectroscopic properties, Tm values, and catalytic features similar to those of the tetrameric species. The mutant shows increased activity compared to wild-type); Homo sapiens [Montioli 2017]
- V79Y (site-directed mutagenesis, the mutation in analogy to the human enzyme causes an inversion of the substrate preference with L-ornithine becoming the preferred substrate of the V79Y variant. The V79Y mutation leads to a 6fold decrease in kcat for 2-oxoglutarate which is countered by a 6fold decrease in Km, such that kcat/Km is reduced only 1.3fold); Toxoplasma gondii [Astegno 2017]
- Y85I (mutation greatly affects the ketoglutarate reaction but has no effect on the glutamate reaction); Homo sapiens [Markova 2005]
- Y85I (mutation of Tyr85 in human OAT to Ile decreases the rate of the reaction of the enzyme with ornithine 1000fold and increases that with 4-aminobutyrate 16fold, indicating that Tyr85 is a major determinant of specificity toward ornithine); Homo sapiens [Stranska 2008]
- Y85L (significant decrease in reactivity toward ornithine); Homo sapiens [Markova 2005]

Subunits:
- apo and holo-hOAT enzymes (a) show a similar tertiary structure, even if apo displays a more pronounced exposure of hydrophobic patches, and (b) exhibit a tetrameric structure with a tetramer-dimer equilibrium dissociation constant about fivefold higher for the apoform with respect to the holoform. The catalytic unit of hOAT is the dimer. Enzyme residue Arg217 is an important hot-spot at the dimer-dimer interface of hOAT. The catalytic unit of hOAT is the dimer. The far-UV CD spectrum of the enzyme gives a secondary structure composition of 37% alpha-helix, 18% beta-sheet and 45% random coil, values identical to those calculated from the solved crystal structure, quaternary structure analysis, overview; Homo sapiens [Montioli 2017]
- decreasing pH or raising ionic strength enhances aggregation of the enzyme; Rattus norvegicus [Boernke 1981]
- x * 45000, SDS-PAGE; Rattus norvegicus [Burcham 1988]
- x * 45000, pro-enzyme form, SDS-PAGE; Homo sapiens [Montioli 2019]
- x * 46000-47000, SDS-PAGE; Mus musculus [Burcham 1988]
- x * 48100, calculated; Vigna aconitifolia [Sekhar 2007]
- x * 50700, calculated; Agaricus bisporus [Wagemaker 2007]
- x * 51200, calculated, x * 49000, SDS-PAGE; Pinus sylvestris [Canas 2008]
- dimer; Brevibacillus brevis [Kanda 1991]
- dimer (2 * 41000, SDS-PAGE); Lysinibacillus sphaericus, Bacillus sp. (in: Bacteria) [Yasuda 1981, Jhee 1995]
- dimer (2 * 42000, SDS-PAGE); Bos taurus [Park 1985]
- dimer (2 * 45000, SDS-PAGE, homodimer); Plasmodium falciparum [Gafan 2001]
- dimer (2 * 46000, SDS-PAGE); Mus musculus [Lim 1998]
- hexamer (6 * 45000, SDS-PAGE and equilibrium sedimentation in presence of 6 M guanidine-HCl); Rattus norvegicus [Marcovic-Housley 1987]
- hexamer (alpha6 hexameric molecule, crystallization experiments); Homo sapiens [Shen 1998]
- homodimer; Homo sapiens [Zhu 2020]
- homodimer (2 * 48000, about, SDS-PAGE); Toxoplasma gondii [Astegno 2017]
- homodimer (the crystal structure of the human enzyme is determined, the functional unit of the protein consists of a dimer built from 2 identical subunits, each monomer contains 12 alpha-helices and 14 beta-strands and can be structurally divided into 3 domains: a large 249 residue domain (PLP-binding domain), a small C-terminal domain of 95 residues and an N-terminal segment of 42 residues); Homo sapiens [Stranska 2008]
- monomer (1 * 62000, SDS-PAGE); Gallus gallus [Kim 1985]
- monomer (mothbean enzyme, 1 * 50000); Vigna aconitifolia [Stranska 2008]
- tetramer; Rattus norvegicus [Ohura 1982]
- tetramer (4 * 33000, empirical weight determined from the values for the thiol and half-cystine content); Rattus norvegicus [Peraino 1969]
- tetramer (4 * 36000, SDS-PAGE); Manduca sexta [Rosenthal 1990]
- tetramer (4 * 43000, SDS-PAGE); Rattus norvegicus [Kalita 1976]
- tetramer (4 * 44000, SDS-PAGE); Homo sapiens [Ohura 1982]
- tetramer (4 * 45000, mature enzyme, SDS-PAGE, 4 * 49000, pro-enzyme, SDS-PAGE, dimer of dimers); Homo sapiens [Montioli 2017]

Molecular weight:
- 109000 Da (gel filtration); Plasmodium falciparum [Gafan 2001]
- 132000 Da (equilibrium ultracentrifugation); Rattus norvegicus [Peraino 1969]
- 148000-152000 Da (nondenaturing PAGE, gel filtration); Manduca sexta [Rosenthal 1990]
- 161000 Da (equilibrium sedimentation analysis); Rattus norvegicus [Kalita 1976]
- 177000 Da (sucrose density gradient centrifugation); Homo sapiens [Ohura 1982]
- 180000 Da; Clavibacter michiganensis subsp. sepedonicus [Yasuda 1980a]
- 182000-183000 Da (recombinant tetrameric wild-type enzyme, gel filtration and analytical ultracentrifugation sedimentation analysis); Homo sapiens [Montioli 2017]
- 256000 Da (equilibrium sedimentation); Rattus norvegicus [Marcovic-Housley 1987]
- 33000 Da (4 * 33000, empirical weight determined from the values for the thiol and half-cystine content); Rattus norvegicus [Peraino 1969]
- 36000 Da (4 * 36000, SDS-PAGE); Manduca sexta [Rosenthal 1990]
- 41000 Da (2 * 41000, SDS-PAGE); Lysinibacillus sphaericus, Bacillus sp. (in: Bacteria) [Yasuda 1981, Jhee 1995]
- 42000 Da (2 * 42000, SDS-PAGE); Bos taurus [Park 1985]
- 43000 Da (4 * 43000, SDS-PAGE); Rattus norvegicus [Kalita 1976]
- 44000 Da (4 * 44000, SDS-PAGE); Homo sapiens [Ohura 1982]
- 45000 Da; Rattus norvegicus [Seiler 2000]
- 45000 Da (2 * 45000, SDS-PAGE, homodimer); Plasmodium falciparum [Gafan 2001]
- 45000 Da (6 * 45000, SDS-PAGE and equilibrium sedimentation in presence of 6 M guanidine-HCl); Rattus norvegicus [Marcovic-Housley 1987]
- 45000 Da (SDS-PAGE); Rattus norvegicus [Burcham 1988]
- 45000 Da (mature protein); Homo sapiens [Seiler 2000]
- 46000 Da (2 * 46000, SDS-PAGE); Mus musculus [Lim 1998]
- 46000-47000 Da (SDS-PAGE); Mus musculus [Burcham 1988]
- 48000 Da (SDS-PAGE); Mus musculus [Levillain 2007]
- 48000 Da (gel filtration); Cucurbita pepo [Lu 1975]
- 48100 Da (x * 48100, calculated); Vigna aconitifolia [Sekhar 2007]
- 49000 Da (x * 51200, calculated, x * 49000, SDS-PAGE); Pinus sylvestris [Canas 2008]
- 50000 Da (monomer); Pisum sativum [Stranska 2010]
- 50000 Da (mothbean enzyme, 1 * 50000); Vigna aconitifolia [Stranska 2008]
- 50700 Da (x * 50700, calculated); Agaricus bisporus [Wagemaker 2007]
- 51200 Da (x * 51200, calculated, x * 49000, SDS-PAGE); Pinus sylvestris [Canas 2008]
- 62000 Da (1 * 62000, SDS-PAGE); Gallus gallus [Kim 1985]
- 63000 Da (gel filtration); Gallus gallus [Kim 1985]
- 74000 Da; Bos taurus [Shiono 1981]
- 77000 Da (recombinant N-terminal deletion variant of TgOAT, gel filtration); Toxoplasma gondii [Astegno 2017]
- 80000-85000 Da (sedimentation equilibrium method, gel filtration); Lysinibacillus sphaericus [Yasuda 1981]
- 82000 Da (gel filtration); Bacillus sp. (in: Bacteria) [Jhee 1995]
- 88000 Da (gel filtration); Bos taurus [Park 1985]
- 88000 Da (recombinant dimeric mutant R217A, gel filtration and analytical ultracentrifugation sedimentation analysis); Homo sapiens [Montioli 2017]
- 90000 Da (gel filtration); Brevibacillus brevis [Kanda 1991]
- 92000 Da (gel filtration); Mus musculus [Lim 1998]

References:
[Strecker 1965] Strecker, H.J. Purification and properties of rat liver ornithine DELTA-transaminase (1965), J. Biol. Chem., 240, 1225-1230.
[Peraino 1969] Peraino, C.; Bunville, L.G.; Tahmisian, T.N. Chemical, physical, and morphological properties of ornithine aminotransferase from rat liver (1969), J. Biol. Chem., 244, 2241-2249.
[Kanda 1991] Kanda, M.; Hori, K.; Kurotsu, T.; Saito, Y. Purification and properties of ornithine and N-acetylornithine aminotransferases from gramicidin S-producing Bacillus brevis (1991), Enzymes Depend. Pyridoxal Phosphate Other Carbonyl Compd. Cofactors, Proc. Int. Symp. Vitamin B6 Carbonyl Catal. , Meeting Date 1990 (Fukui, T. , ed. ), Pergamon, Oxford, 8, 241-243.
[Park 1985] Park, K.S. Characterization of bovine liver ornithine aminotransferase (1985), Han'guk Saenghwa Hak Hoe Chi, 18, 351-360.
[Kim 1985] Kim, G.S.; Park, J.O.; Park, K.S. Studies on the ornithine aminotransferase from chicken liver (1985), Han'guk Saenghwa Hak Hoe Chi, 18, 109-115.
[Shiono 1981] Shiono, T.; Hayasaka, S.; Mizuno, K. Partial purification and certain properties of ornithine ketoacid aminotransferases in the ciliary body and iris and the retinal pigment epithelium of the bovine eye (1981), Exp. Eye Res., 32, 475-490.
[Yasuda 1980a] Yasuda, M.; Toyama, S.; Yonaha, K.; Soda, K. Purification and crystallization of L-ornithine:ALPHA-ketoglutarate DELTA-aminotransferase from Corynebacterium sepedonicum (1980), Bull. Inst. Chem. Res., 58, 366-370.
[Lu 1975] Lu, T.S.; Mazelis, M. L-ornithine 2-oxoacid aminotransferase from squash (Curcubita pepo) cotyledons. Purification and properties (1975), Plant Physiol., 55, 502-506.
[Peraino 1972] Peraino, C. Functional properties of ornithine-ketoacid aminotransferase from rat liver (1972), Biochim. Biophys. Acta, 289, 117-127.
[Hervieu 1993] Hervieu, F.; Le Dily, F.; Le Saos, J.; Billard, J.P.; Huault, C. Inhibition of plant ornithine aminotransferase by gabaculine and 4-amino-5-hexynoic acid (1993), Phytochemistry, 34, 1231-1234.
[Daune 1988] Daune, G.; Gerhart, F.; Seiler, N. 5-Fluoromethylornithine, an irreversible and specific inhibitor of L-ornithine:2-oxo-acid aminotransferase (1988), Biochem. J., 253, 481-488.
[Matsuzawa 1974] Matsuzawa, T. Characteristics of the inhibition of ornithine-delta-aminotransferase by branched-chain amino acids (1974), J. Biochem., 75, 601-609.
[Marcovic-Housley 1987] Marcovic-Housley, Z.; Kania, M.; Lustig, A.; Vincent, M.G.; Jansonius, J.N.; John, R.A. Quaternary structure of ornithine aminotransferase in solution and preliminary crystallographic data (1987), Eur. J. Biochem., 162, 345-350.
[Boernke 1981] Boernke, W.E.; Stevens, F.J.; Peraino, C. Effects of self-association of ornithine aminotransferase on its physicochemical characteristics (1981), Biochemistry, 20, 115-121.
[Matsuzawa 1982] Matsuzawa, T.; Sugimoto, N.; Sobue, M.; Ishiguro, I. Ornithine oxoacid aminotransferase found in AH 130 ascites hepatoma cells (1982), Biochim. Biophys. Acta, 714, 356-360.
[Williams 1982] Williams, J.A.; Bridge, G.; Fowler, L.J.; John, R.A. The reaction of ornithine aminotransferase with ornithine (1982), Biochem. J., 201, 221-225.
[Rosenthal 1990] Rosenthal, G.A.; Dahlman, D.L. Interaction of L-canaline with ornithine aminotransferase of the tobacco hornworm, Manduca sexta (Sphingidae) (1990), J. Biol. Chem., 265, 868-873.
[Yasuda 1981] Yasuda, M.; Tanizawa, K.; Misono, H.; Toyama, S.; Soda, K. Properties of crystalline L-ornithine: alpha-ketoglutarate delta-aminotransferase from Bacillus sphaericus (1981), J. Bacteriol., 148, 43-50.
[Ohura 1982] Ohura, T.; Kominami, E.; Tada, K.; Katunuma, N. Crystallization and properties of human liver ornithine aminotransferase (1982), J. Biochem., 92, 1785-1792.
[Kalita 1976] Kalita, C.; Kerman, J.D.; Strecker, H.J. Preparation and properties of ornithine-oxo-acid aminotransferase of rat kidney. Comparison with the liver enzyme (1976), Biochim. Biophys. Acta, 429, 780-797.
[Burcham 1988] Burcham, J.M.; Giometti, C.S.; Tollaksen, S.L.; Peraino, C. Comparison of rat and mouse ornithine aminotransferase with respect to molecular properties and regulation of synthesis (1988), Arch. Biochem. Biophys., 262, 501-507.
[Cooper 1985] Cooper, A.J.L. Glutamate-ornithine transaminases (1985), Methods Enzymol., 113, 76-79.
[Dekaney 2001] Dekaney, C.M.; Wu, G.; Jaeger, L.A. Ornithine aminotransferase messenger RNA expression and enzymatic activity in fetal porcine intestine (2001), Pediatr. Res., 50, 104-109.
[Gafan 2001] Gafan, C.; Wilson, J.; Berger, L.C.; Berger, B.J. Characterization of the ornithine aminotransferase from Plasmodium falciparum (2001), Mol. Biochem. Parasitol., 118, 1-10.
[Heinanen 1998] Heinanen, K.; Nanto-Salonen, K.; Leino, L.; Pulkki, K.; Heinonen, O.; Valle, D.; Simell, O. Gyrate atrophy of the choroid and retina: lymphocyte ornithine-d-aminotransferase activity in different mutations and carriers (1998), Pediatr. Res., 44, 381-385.
[Jhee 1995] Jhee, K.H.; Yoshimura, T.; Esaki, N.; Yonaha, K.; Soda, K. Thermostable ornithine aminotransferase from Bacillus sp. YM-2: purification and characterization (1995), J. Biochem., 118, 101-108.
[Levillain 2000] Levillain, O.; Diaz, J.J.; Reymond, I.; Soulet, D. Ornithine metabolism along the female mouse nephron: localization of ornithine decarboxylase and ornithine aminotransferase (2000), Pflugers Arch., 440, 761-769.
[Lim 1998] Lim, S.N.; Rho, H.W.; Park, J.W.; Jhee, E.C.; Kim, J.S.; Kim, H.R. A variant of ornithine aminotransferase from mouse small intestine (1998), Exp. Mol. Med., 30, 131-135.
[Madan 2000] Madan, S.; Nainawatee, H.S. Properties of partially purified leaf ornithine aminotransferase of Brassica juncea under salt stress (2000), Acta Physiol. Plant., 22, 444-450.
[Roschinger 2000] Roschinger, W.; Endres, W.; Shin, Y.S. Characteristics of L-ornithine: 2-oxoacid aminotransferase and potential prenatal diagnosis of gyrate atrophy of the choroid and retina by first trimester chorionic villus sampling (2000), Clin. Chim. Acta, 296, 91-100.
[Seiler 2000] Seiler, N. Ornithine aminotransferase, a potential target for the treatment of hyperammonemias (2000), Curr. Drug Targets, 1, 119-153.
[Shen 1998] Shen, B.W.; Hennig, M.; Hohenester, E.; Jansonius, J.N.; Schirmer, T. Crystal structure of human recombinant ornithine aminotransferase (1998), J. Mol. Biol., 277, 81-102.
[Yang 1999] Yang, C.W.; Kao, C.H. Importance of ornithine-delta-aminotransferase to proline accumulation caused by water stress in detached rice leaves (1999), Plant Growth Regul., 27, 189-192.
[Levillain 2004] Levillain, O.; Hus-Citharel, A.; Garvi, S.; Peyrol, S.; Reymond, I.; Mutin, M.; Morel, F. Ornithine metabolism in male and female rat kidney: mitochondrial expression of ornithine aminotransferase and arginase II (2004), Am. J. Physiol. Renal. Physiol., 286, F727-738.
[Ohkubo 2005] Ohkubo, Y.; Ueta, A.; Ito, T.; Sumi, S.; Yamada, M.; Ozawa, K.; Togari, H. Vitamin B6-responsive ornithine aminotransferase deficiency with a novel mutation G237D (2005), Tohoku J. Exp. Med., 205, 335-342.
[Levillain 2007] Levillain, O.; Ventura, G.; Dechaud, H.; Hobeika, M.; Meseguer, A.; Moinard, C.; Cynober, L. Sex-differential expression of ornithine aminotransferase in the mouse kidney (2007), Am. J. Physiol. Renal Physiol., 292, F1016-F1027.
[Markova 2005] Markova, M.; Peneff, C.; Hewlins, M.J.; Schirmer, T.; John, R.A. Determinants of substrate specificity in omega-aminotransferases (2005), J. Biol. Chem., 280, 36409-36416.
[Wang 2007] Wang, G.; Shang, L.; Burgett, A.W.; Harran, P.G.; Wang, X. Diazonamide toxins reveal an unexpected function for ornithine delta-amino transferase in mitotic cell division (2007), Proc. Natl. Acad. Sci. USA, 104, 2068-2073.
[Funck 2008] Funck, D.; Stadelhofer, B.; Koch, W. Ornithine-delta-aminotransferase is essential for arginine catabolism but not for proline biosynthesis (2008), BMC Plant Biol., 8, 40.
[Ventura 2009] Ventura, G.; De Bandt, J.P.; Segaud, F.; Perret, C.; Robic, D.; Levillain, O.; Le Plenier, S.; Godard, C.; Cynober, L.; Moinard, C. Overexpression of ornithine aminotransferase: consequences on amino acid homeostasis (2009), Br. J. Nutr., 101, 843-851.
[Sekhar 2007] Sekhar, P.N.; Amrutha, R.N.; Sangam, S.; Verma, D.P.; Kishor, P.B. Biochemical characterization, homology modeling and docking studies of ornithine delta-aminotransferase - an important enzyme in proline biosynthesis of plants (2007), J. Mol. Graph. Model., 26, 709-719.
[Dekaney 2008] Dekaney, C.M.; Wu, G.; Yin, Y.L.; Jaeger, L.A. Regulation of ornithine aminotransferase gene expression and activity by all-transretinoic acid in Caco-2 intestinal epithelial cells (2008), J. Nutr. Biochem., 19, 674-681.
[Wagemaker 2007] Wagemaker, M.J.; Eastwood, D.C.; Welagen, J.; van der Drift, C.; Jetten, M.S.; Burton, K.; Van Griensven, L.J.; Op den Camp, H.J. The role of ornithine aminotransferase in fruiting body formation of the mushroom Agaricus bisporus (2007), Mycol. Res., 111, 909-918.
[Canas 2008] Canas, R.A.; Villalobos, D.P.; Diaz-Moreno, S.M.; Canovas, F.M.; Canton, F.R. Molecular and functional analyses support a role of Ornithine-delta-aminotransferase in the provision of glutamate for glutamine biosynthesis during pine germination (2008), Plant Physiol., 148, 77-88.
[Ravikumar 2008] Ravikumar, H.; Devaraju, K.; Shetty, K. Effect of pH on spectral characteristics of P5C-ninhydrin derivative: Application in the assay of ornithine amino transferase activity from tissue lysate (2008), Indian J. Clin. Biochem., 23, 117-122.
[Ravi Kumar 2009] Ravi Kumar, H.; Ananda, S.; Devaraju, K.; Prakash, B.; Sampath Kumar, S.; Suresh Babu, S.; Ramachandraswamy, N.; Puttaraju, H. A sensitive assay for ornithine amino transferase in rat brain mitochondria by ninhydrin method (2009), Indian J. Clin. Biochem., 24, 275-279.
[Stranska 2008] Stranska, J.; Kopecny, D.; Tylichova, M.; Snegaroff, J.; Sebela, M. Ornithine delta-aminotransferase: An enzyme implicated in salt tolerance in higher plants (2008), Plant Signal. Behav., 3, 929-935.
[Stranska 2010] Stranska, J.; Tylichova, M.; Kopecny, D.; Snegaroff, J.; Sebela, M. Biochemical characterization of pea ornithine-delta-aminotransferase: substrate specificity and inhibition by di- and polyamines (2010), Biochimie, 92, 940-948.
[Jortzik 2010] Jortzik, E.; Fritz-Wolf, K.; Sturm, N.; Hipp, M.; Rahlfs, S.; Becker, K. Redox regulation of Plasmodium falciparum ornithine delta-aminotransferase (2010), J. Mol. Biol., 402, 445-459.
[da Rocha 2012] da Rocha, I.M.; Vitorello, V.A.; Silva, J.S.; Ferreira-Silva, S.L.; Viegas, R.A.; Silva, E.N.; Silveira, J.A. Exogenous ornithine is an effective precursor and the ?-ornithine amino transferase pathway contributes to proline accumulation under high N recycling in salt-stressed cashew leaves (2012), J. Plant Physiol., 169, 41-49.
[Juncosa 2013] Juncosa, J.I.; Lee, H.; Silverman, R.B. Two continuous coupled assays for ornithine-delta-aminotransferase (2013), Anal. Biochem., 440, 145-149.
[Peng 2015] Peng, Y.; Cooper, S.K.; Li, Y.; Mei, J.M.; Qiu, S.; Borchert, G.L.; Donald, S.P.; Kung, H.F.; Phang, J.M. Ornithine-delta-aminotransferase inhibits neurogenesis during Xenopus embryonic development (2015), Invest. Ophthalmol. Vis. Sci., 56, 2486-2497.
[Hao 2016] Hao, N.; Mu, J.; Hu, N.; Xu, S.; Shen, P.; Yan, M.; Li, Y.; Xu, L. Implication of ornithine acetyltransferase activity on L-ornithine production in Corynebacterium glutamicum (2016), Biotechnol. Appl. Biochem., 63, 15-21 .
[Astegno 2017] Astegno, A.; Maresi, E.; Bertoldi, M.; La Verde, V.; Paiardini, A.; Dominici, P. Unique substrate specificity of ornithine aminotransferase from Toxoplasma gondii (2017), Biochem. J., 474, 939-955 .
[Ginguay 2017] Ginguay, A.; Cynober, L.; Curis, E.; Nicolis, I. Ornithine aminotransferase, an important glutamate-metabolizing enzyme at the crossroads of multiple metabolic pathways (2017), Biology, 6, 18 .
[Anwar 2020] Anwar, A.; She, M.; Wang, K.; Ye, X. Cloning and molecular characterization of Triticum aestivum ornithine amino transferase (TaOAT) encoding genes (2020), BMC Plant Biol., 20, 187 .
[Montioli 2019] Montioli, R.; Paiardini, A.; Giardina, G.; Zanzoni, S.; Cutruzzola, F.; Cellini, B.; Borri Voltattorni, C. R180T variant of delta-ornithine aminotransferase associated with gyrate atrophy biochemical, computational, X-ray and NMR studies provide insight into its catalytic features (2019), FEBS J., 286, 2787-2798 .
[Zhu 2020] Zhu, W.; Doubleday, P.F.; Catlin, D.S.; Weerawarna, P.M.; Butrin, A.; Shen, S.; Wawrzak, Z.; Kelleher, N.L.; Liu, D.; Silverman, R.B. A remarkable difference that one fluorine atom confers on the mechanisms of inactivation of human ornithine aminotransferase by two cyclohexene analogues of gamma-aminobutyric Acid (2020), J. Am. Chem. Soc., 142, 4892-4903 .
[Liu 2019] Liu, Y.; Wu, L.; Li, K.; Liu, F.; Wang, L.; Zhang, D.; Zhou, J.; Ma, X.; Wang, S.; Yang, S. Ornithine aminotransferase promoted the proliferation and metastasis of non-small cell lung cancer via upregulation of miR-21 (2019), J. Cell. Physiol., 234, 12828-12838 .
[Montioli 2017] Montioli, R.; Zamparelli, C.; Borri Voltattorni, C.; Cellini, B. Oligomeric state and thermal stability of apo- and holo-human ornithine delta-aminotransferase (2017), Protein J., 36, 174-185 .